Target: CFC1
Organism: Homo sapiens
Identifier: P0CG37
Protein name: Cryptic protein

Regulation collected from pathway and interaction resources:
BMP4 (Bone morphogenetic protein 4) acts on CFC1 [connectomeDB2020; PMID 28126904]
INHBB (Inhibin beta B chain) acts on CFC1 [connectomeDB2020; PMID 28126904]
NODAL (Nodal homolog) acts on CFC1 [connectomeDB2020; PMID 28126904]

Intercellular roles and location: cell surface, cell surface ligand, extracellular, intracellular, plasma membrane, receptor, secreted, transmembrane